Type: protein
Organism: Homo sapiens

Curated causal relations that act on it:
- ERCC6 (DNA excision repair protein ERCC-6) up-regulates the activity of [this protein] by binding.
  Evidence (PMID 19179336; Homo sapiens; Regulation): CSB stimulates [this protein] incision activity in vitro, and CSB and [this protein] co-immunoprecipitate and co-localize in HeLa cells.
- MAPK8 (Mitogen-activated protein kinase 8) up-regulates the activity of [this protein] by phosphorylation at Ser207 (ALQQHRPsPELTLSQ), Ser306 (KSKATQLsPEDRVED), Ser61 (KELRLILsPLPGAQP).
  Evidence (PMID 27518429; Homo sapiens): The JNK1 protein kinase phosphorylates [this protein] at S207, S306, and S61.
  Evidence (PMID 27518429; Homo sapiens): These data confirm that [this protein] can be phosphorylated by JNK1 in vitro at S207, S306, and S61.
- HUWE1 (E3 ubiquitin-protein ligase HUWE1) destabilizes [this protein] by ubiquitination.
  Evidence (PMID 27924031; Homo sapiens): Mule and TRIM26 ubiquitylate [this protein] in vitro within C-terminal lysine residues.
- TRIM26 (Tripartite motif-containing protein 26) down-regulates the quantity of [this protein] by ubiquitination.
  Evidence (PMID 27924031; Homo sapiens): Mule and TRIM26 ubiquitylate [this protein] in vitro within C-terminal lysine residues. Similar to these previous results, we again demonstrate that a knockdown of Mule or TRIM26 causes an elevation in the protein stability of [this protein] in comparison to non-targeting siRNA, unirradiated control (Figure and ; compare lanes 1 and 2).

Regulated entity: NEIL1
Identifier: Q96FI4
Protein name: Endonuclease 8-like 1